Causal activity model. Organism: Danio rerio.

1. activity of tubgcp2 [PMID 36078134]
   is causally upstream of or within brain development [PMID 36078134]

2. activity of tubgcp2 [PMID 36078134]
   is causally upstream of or within mitotic cell cycle [PMID 36078134]
Other statements:
- brain development
- mitotic cell cycle
- molecular_function
- tubgcp2

Gene products: tubgcp2

Model: Brain development enabled by tubgcp2 Drer